# Isoorientin 2''-O-rhamnoside
KEGG compound C03870

Properties:
* Formula: C27H30O15
* Exact mass: 594.1585
* Mol weight: 594.5181

Classification:
* Lipids > PK  Polyketides > PK12 Flavonoids > PK1211 Flavones and Flavonols
* Phytochemical compounds > Flavonoids > Flavonoids > Flavones
* Glycosides > C-glycosides

Cross-references:
* PubChem: 6604
* ChEBI: 28596
* LIPIDMAPS: LMPK12110495
* NIKKAJI: J533.638D
